Curated chemical-gene interactions, Comparative Toxicogenomics Database
Organism: organism not stated

The compound results in increased activity of protein:
- SIGMAR1 (PMID 17460149)

Interactions in context:
- the compound binds to and results in increased activity of SIGMAR1 protein (PMID 15081388)

Compound: SK&F 10047 (MeSH C012134)
